USP4
Organism: Homo sapiens
Identifier: Q13107
Protein name: Ubiquitin carboxyl-terminal hydrolase 4

Regulation collected from pathway and interaction resources:
AKT1 (RAC-alpha serine/threonine-protein kinase) activates USP4 [PhosphoSite, SIGNOR, SignaLink3, iPTMnet; PMID 22706160]
DNPEP (Aspartyl aminopeptidase) inhibits USP4 [SIGNOR; PMID 31219614]
AR (Androgen receptor) regulates transcription of USP4 [HTRIdb; PMID 20610535]
Phosphorylation at Ser445 by AKT1 [PhosphoSite, SIGNOR; PMID 22706160]
Binding partners, no direction known: RB1 [ELM, HINT, HPRD, LMPID; PMID 11571651, 21415856, 11571652]; SART3 [HINT, Lit-BM-17; PMID 20595234, 23022198, 27060135, 28088760, 33961781, 19615732, 27990632]; TP53BP2 [HPRD, SPIKE; PMID 16169070, 16713569]; TRAF6 [HINT, InnateDB; PMID 22029577, 22262844]; TRIM21 [BioGRID, HINT, HPRD, Lit-BM-17; PMID 11461834, 16403452, 16472766, 23105109]; UBC [BioGRID, HINT; PMID 25404403, 30150323, 20595234, 22195557, 29576527, 34642328]; USP11 [HINT, InnateDB; PMID 19615732, 33961781]; USP4 [HINT, Lit-BM-17; PMID 22001210, 25404403, 22706160, 26455393]

Intercellular roles and location: intracellular
SignaLink pathways: TGF